KRT24: pathway-derived functional interactions
Reactome functional interaction network. Organism: Homo sapiens.

KRT24 is functionally linked, without direction, to [same complex, shared input] KRT1, KRT2, KRT3, KRT4, KRT5, KRT6A, KRT6B, KRT6C, KRT7, KRT71, KRT72, KRT73, KRT74, KRT75, KRT76, KRT77, KRT78, KRT79, KRT8, KRT80, KRT81, KRT82, KRT83, KRT84, KRT85, KRT86.